Automatic matches of the figure's words to Homo sapiens gene names (unchecked): CGAS, RIGI, MYD88, TBK1, IRF7, IRF3, MAVS, TLR3, TLR7

Caption: After entering a cell, viral genetic material may be recognized by one or more of the host’s PRRs. These include RLRs, Toll-like receptors (TLRs) and cGAS. Recognition by one or more of these PRRs triggers a signalling cascade that culminates in the transcription and subsequent generation of IFNs. Different viruses have evolved to antagonize these pathways at virtually all stages, indicated by blunt end arrows. Solid arrows indicate direct pathway connections. Dashed arrows indicate signal cascade components present in vivo but not shown for space concerns. Asterisks indicate viral antagonism by an unknown mechanism. See Table for specific mechanisms at each stage. LGP2, laboratory of genetics and physiology protein 2; MDA-5, melanoma differentiation-associated protein 5; TRIF, TIR domain-containing adapter-inducing IFN-β; IKK-ε, IκB kinase-ε; HAV, hepatitis A virus; hCoV-NL63, human coronavirus NL63; PEDV, porcine epidemic diarrhea virus; GTOV, Guanarito virus; JUNV, Junin virus; MAVC, Machupo virus; SABV, Sabia virus; BDV, Borna disease virus; SFTSV, severe fever with thrombocytopenia syndrome virus; JEV, Japanese encephalitis virus; ANDV, Andes virus; SNV, Sin Nombre virus.
Paper: Decoding type I and III interferon signalling during viral infection. Emily V. Mesev, et al. Nat Microbiol. 2019;4(6):914-924. PMC6554024, F4
Pathway figure: Decoding type I and III interferon signalling during viral infection
